A glycan

[Properties]
Mass: 1828.7
Composition: (Gal)1 (GlcNAc)5 (LFuc)1 (Man)3

This glycan is (Gal)1 (GlcNAc)5 (LFuc)1 (Man)3.
KEGG glycan G04759

[Cross-references]
CCSD
GlyTouCan: G08161JQ
JCGGDB: JCGG-STR011178
